N-acetylmuramate degradation in Listeria monocytogenes serotype 4b (strain CLIP80459)

Class: Amino-sugar metabolism

Member: N-acetylmuramic acid 6-phosphate etherase, gene murQ (Lm4b_01671), UniProt C1KVV7, EC 4.2.1.126
  N-acetyl-D-muramate 6-phosphate + H2O = N-acetyl-D-glucosamine 6-phosphate + (R)-lactate [RHEA:26410]
  Function: Specifically catalyzes the cleavage of the D-lactyl ether substituent of MurNAc 6-phosphate, producing GlcNAc 6-phosphate and D-lactate.
  Evidence for the pathway: by sequence model
